Pathway figure: Hypothetical model elucidating the role of NADPH oxidase‐generated H2O2 in inducing DNA damage within thyroid cells is presented
Paper: Mechanistic Aspects of Inflammation and Oxidative Stress and Their Association With Thyroid Cancer Risk. Bo‐Tao Zhang, et al. Cancer Med. 2025 Jul;14(13). PMC12230506, F3
Text mining of the figure suggests these Homo sapiens genes: DUOX1, DUOXA1, DUOX2, DUOXA2, NOX4

Caption: A hypothetical model elucidating the role of NADPH oxidase‐generated H2O2 in inducing DNA damage within thyroid cells is presented. During thyroid hormone biosynthesis, iodine is transported into thyroid follicular cells via the sodium‐iodine symporter (NIS), which is located on the basolateral membrane. The specific function of DUOX1 in thyroid biology remains to be fully elucidated; however, it is posited that DUOX1 may compensate for the deficiency of DUOX2. Under pathological conditions, H2O2 generated by DUOXs can diffuse across the apical membrane of thyroid cells, subsequently reaching the nucleus either directly or through the redox‐signaling pathway that may activate NOX4 in the nucleus and endoplasmic reticulum. The presence of NOX4 in the perinuclear region may elevate nuclear oxidative stress, thereby promoting oxidative damage to nuclear DNA and contributing to genetic instability
